UDP-D-glucose = UDP-D-galactose ( Galactose metabolism )

Organism: Homo sapiens
Source: INOH (Pathway Commons 12) MI0025381

Steps:

1. Isomerization
UDP-D-galactose <=> UDP-D-glucose
Location: cell
Catalysed by: GALE
Follows, from another pathway: UTP + D-Glucose 1-phosphate = Pyrophosphate + UDP-D-glucose ( Galactose metabolism ); UDP-D-glucose + D-Galactose 1-phosphate = D-Glucose 1-phosphate + UDP-D-galactose ( Galactose metabolism )

Members (1): GALE